MNXR166801: 1,8-cineole 2-endo-monooxygenase

Reaction: reduced [flavodoxin] + 1,8-cineole + O2 = oxidized [flavodoxin] + 2-exo-hydroxy-1,8-cineole + H2O
Not balanced or not checked.
Compounds:
- reduced [flavodoxin] (MNXM1090175; rheaG:10622)
- 1,8-cineole (MNXM734504; chebi:27961), C10H18O, charge 0, SMILES CC1(C)O[C@]2(C)CC[C@H]1CC2
- O2 (MNXM735438; chebi:15379), O2, charge 0, SMILES O=O
- oxidized [flavodoxin] (MNXM1090176; rheaG:10623)
- 2-exo-hydroxy-1,8-cineole (MNXM1108171; chebi:16271), C10H18O2, charge 0, SMILES CC1(C)O[C@]2(C)CC[C@H]1C[C@@H]2O
- H2O (WATER; mnx:WATER), H2O, charge 0, SMILES [H]O[H]
EC numbers: 1.14.14.133 (1,8-cineole 2-endo-monooxygenase)

The same reaction in each source database:
- Rhea 32899: 1,8-cineole + reduced [flavodoxin] + O2 = 2-endo-hydroxy-1,8-cineole + oxidized [flavodoxin] + H2O + H(+)
